NTAQ1 (WDYHV motif containing 1)
Signalling relations curated in SPIKE. Organism: Homo sapiens.

- Interacts with: SMN1 (Y2H) [PMID 17145710]; HPRT1 (Y2H) [PMID 16189514, 17145710]; PCBD1 (Y2H) [PMID 16189514, 17145710]; RPIA (Y2H) [PMID 16189514, 17145710]; CBFA2T2 (Y2H) [PMID 16189514, 17145710]; HSD17B14 (Y2H) [PMID 16189514, 17145710]; SMN2 (Y2H) [PMID 16189514]; XIAP (Y2H) [PMID 16189514, 17145710]; BLOC1S6 (Y2H) [PMID 16189514]; PPP1R13B (Y2H) [PMID 16189514]; RABAC1 (Y2H) [PMID 16189514, 17145710]; DCTPP1 (Y2H) [PMID 16189514]; MDFI (Y2H) [PMID 16189514, 17145710]; TRIP13 (Y2H) [PMID 16189514]; SFN (Y2H) [PMID 16189514, 17145710]; JUP (Y2H) [PMID 16189514, 17145710]; RBBP8 (Y2H) [PMID 16189514, 17145710]; NECAB2 (Y2H) [PMID 16189514]; COIL [PMID 16713569]; NME1 (Y2H) [PMID 16189514, 17145710]